sodorifen synthase
KEGG ortholog K23873
Symbol: sodD
EC: 4.2.3.205

[Functional classification]
KEGG Orthology (KO) > Not Included in Pathway or Brite > Unclassified: metabolism > Enzymes with EC numbers
Enzymes > 4. Lyases > 4.2  Carbon-oxygen lyases > 4.2.3  Acting on phosphates > 4.2.3.205  sodorifen synthase

[References]
Domik D et al. Analysis of a new cluster of genes involved in the synthesis of the unique volatile organic compound sodorifen of Serratia plymuthica 4Rx13. FEMS Microbiol Lett 363:fnw139 (2016) doi:10.1093/femsle/fnw139
